Adamts6 (MGI:MGI:1347348)
Organism: Mus musculus
Type: Gene Ontology causal activity model

Annotated activities:
- Adamts6 acts causally upstream of or within cardiac septum development [mutant phenotype: PMID 25807483]
- Adamts6 acts causally upstream of or within coronary vasculature development [mutant phenotype: PMID 25807483]
- Adamts6 acts causally upstream of or within kidney development [mutant phenotype: PMID 27002738]
- Adamts6 acts causally upstream of or within aorta development [mutant phenotype: PMID 25807483]
- Adamts6 acts causally upstream of or within heart development [mutant phenotype: PMID 25807483]